CBX5 (Homo sapiens): relations recorded in Comparative Toxicogenomics Database
This database curates links between chemicals and genes. Its gene-to-gene pairs are inferred by rule, often only because both genes are linked to the same chemical, so the cited papers may not show a direct effect.

CBX5 has its expression controlled by ESR2 [PMID 20884965]; FGF2 [PMID 37664457]; NOG [PMID 27188386].
CBX5 has its state changed by OGA.
CBX5 is affected by (-)-demecolcine [PMID 23649840]; 4,4'-sulfonyldiphenol [PMID 34186270]; Bisphenol B [PMID 34186270]; Copper [PMID 20971185]; Cuprizon [PMID 34122009]; Delta(9)-tetrahydrocannabinol [PMID 29691375]; FR900359 [PMID 37730182]; N(alpha)-methyl-L-tryptophan [PMID 31054353]; N-methyl-N'-nitro-N-nitrosoguanidine [PMID 12634122]; Resveratrol [PMID 19167446]; Selenium [PMID 19244175]; Vincristine [PMID 23649840]; Vitamin E [PMID 19244175]; all-trans-retinoic acid [PMID 16569592, 33167477]; atrazine [PMID 22378314]; benzatropine [PMID 34122009]; benzo[a]pyrene [PMID 21632981, 27901495]; benzo[a]pyrene diol epoxide I [PMID 20018196, 20382639]; bisphenol A [PMID 29275510]; butanal [PMID 26079696]; cisplatin [PMID 27392435]; cobalt dichloride [PMID 19320972, 19376846]; copper(II) sulfate [PMID 19549813]; coumestrol [PMID 19167446]; cyclosporin A [PMID 20106945].
CBX5 is affected by dorsomorphin [PMID 27188386]; doxorubicin [PMID 29803840]; entinostat [PMID 27188386]; enzyme inhibitor [PMID 23301498]; ethanol [PMID 28986285]; formaldehyde [PMID 23649840]; genistein [PMID 20884965]; haloperidol [PMID 34122009]; hydrogen peroxide [PMID 21179406]; ivermectin [PMID 32959892]; leflunomide [PMID 28988120]; methyl methanesulfonate [PMID 23649840]; methylmercury chloride [PMID 28001369]; methylparaben [PMID 31745603]; ozone [PMID 35430440]; p-chloromercuribenzoic acid [PMID 26272509, 27188386]; paracetamol [PMID 22230336]; phenethyl isothiocyanate [PMID 26678675]; phenylmercury acetate [PMID 26272509, 27188386]; quercetin [PMID 21632981]; silicon dioxide [PMID 25895662]; sodium arsenite [PMID 17879257, 28595984, 34032870]; sunitinib [PMID 31533062]; testosterone enanthate [PMID 17440010]; thimerosal [PMID 27188386].
CBX5 is affected by trichostatin A [PMID 24935251, 26272509, 27188386]; urethane [PMID 28818685]; valproic acid [PMID 23179753, 24383497, 24935251, 26272509, 27188386, 28001369 and 1 more]; vorinostat [PMID 20543569, 27188386]; zoledronic acid [PMID 20977926].